Organism: Homo sapiens
Source: OmniPath curated transcription factor targets

Targets, with the resources that list them (9):
- CDH1 (cadherin 1): CollecTRI, DoRothEA, ExTRI, NTNU.Curated, TRRUST; PMID 17671186, 20728449, 21151179, 23518002
- CDH2 (cadherin 2): CollecTRI, DoRothEA, TRRUST; PMID 20728449
- EPSTI1 (epithelial stromal interaction 1): CollecTRI, DoRothEA, TRRUST; PMID 24096480
- FN1 (fibronectin 1): CollecTRI, DoRothEA, TRRUST; PMID 20728449
- HBB (hemoglobin subunit beta): CollecTRI, GOA, SIGNOR; PMID 10756197
- MMP14 (matrix metallopeptidase 14): CollecTRI, DoRothEA, ExTRI, TRRUST; PMID 23812425
- MMP9 (matrix metallopeptidase 9): CollecTRI, DoRothEA, ExTRI, TRRUST; PMID 21151179
- SLC22A3 (solute carrier family 22 member 3): CollecTRI, DoRothEA, TRRUST; PMID 17671186
- VIM (vimentin): CollecTRI, DoRothEA, TRRUST; PMID 20728449

Transcription factor: KLF8 (KLF transcription factor 8)
